Hypothermia regulates bone metabolism through A neuroendocrine pathways and B gut microbiota-derived SCFAs
A review of the relationship between gut microbiota and osteoporosis in high altitude environments. Yajun Qiao, et al. J Health Popul Nutr. 2025;44(NA). PMC12235887, F3

Hypothermia regulates bone metabolism through A neuroendocrine pathways and B gut microbiota-derived SCFAs. Note: (A) hypothermia can promote the secretion of thyroid hormones by activating the HPT axis, thereby enhancing osteoblast activity. Simultaneously, it can activate the HPA axis, leading to high concentrations of adrenal cortical hormones that inhibit osteoblast function. Additionally, hypothermia reduces blood perfusion and nutrient absorption in bone tissue through peripheral vasoconstriction, which in turn decreases the metabolic activity of bone cells and the alkaline phosphatase activity of osteoblasts, ultimately reducing bone matrix synthesis. Prolonged exposure to hypothermias may result in bone loss. (B) Chronic cold exposure has been shown to reduce the abundance of butyrate-producing microbiota (Fecococcus, Trichospiraceae, Ruminococcaceae) in the intestinal tract while increasing the prevalence of Clostridium, Riomycetidae, and Bacteroides. It is hypothesized that this alteration disrupts bone formation by decreasing butyric acid synthesis, which reduces the number of Treg cells in the bone marrow and inhibits the production of osteogenic Wnt10b ligands. Additionally, the Mucoricaceae family exhibits a positive correlation with bone mineral density, whereas the Bacteroides genus demonstrates a negative correlation with bone mineral density and is associated with an increased risk of osteoporosis. Nevertheless, the precise mechanisms by which low temperatures influence bone metabolism via the gut microbiota remain underexplored and warrant further detailed investigation

Candidate Homo sapiens genes, from OCR of the figure and alias matching: HPSE, HPT, MRS2, CD8A, CD8B, WNT1, WNT2, WNT2B, WNT3, WNT3A, WNT4, WNT6, WNT7A, WNT7B, WNT8A, WNT8B, WNT9A, WNT9B, WNT10A, WNT10B, WNT11, WNT16, WNT5A, WNT5B, DMD, BEST1
